OSGEPL1 (Homo sapiens): relations recorded in Comparative Toxicogenomics Database
This database curates links between chemicals and genes. Its gene-to-gene pairs are inferred by rule, often only because both genes are linked to the same chemical, so the cited papers may not show a direct effect.

OSGEPL1 has its expression controlled by OSGEPL1-AS1 [PMID 33656867].
OSGEPL1 has its state changed by AQP7 [PMID 11972053, 32406909]; AQP9 [PMID 11972053, 19341753, 32406909]; AS3MT [PMID 28537708, 32406909]; CTSL [PMID 23968587, 32406909]; GSTO1 [PMID 16930657, 32406909]; PNP [PMID 12928150, 19248796, 32406909]; SLCO1B1 [PMID 16479312, 32406909].
OSGEPL1 is affected by (-)-epigallocatechin 3-gallate [PMID 22079256]; 2-palmitoylglycerol [PMID 37199045]; Arsenic [PMID 25304211]; Arsenic Trioxide [PMID 20458559]; N(alpha)-methyl-L-tryptophan [PMID 31054353]; S-(1,2-dichlorovinyl)-L-cysteine [PMID 35811015]; all-trans-retinoic acid [PMID 33167477]; aristolochic acid A [PMID 33212167]; arsenite(3-) [PMID 32406909]; benzo[a]pyrene [PMID 27901495]; bisphenol A [PMID 33376534]; cisplatin [PMID 27392435, 27594783]; cyclosporin A [PMID 19770486, 20106945, 25562108]; dicrotophos [PMID 28302478]; leflunomide [PMID 28988120]; lipopolysaccharide [PMID 35811015]; ozone [PMID 35430440]; paracetamol [PMID 29067470]; potassium chromate [PMID 22079256]; quercetin [PMID 21632981]; sunitinib [PMID 31533062]; urethane [PMID 28818685]; valproic acid [PMID 25979313, 29154799]; zoledronic acid [PMID 20977926].
OSGEPL1 is in a complex with G3BP1.